One subsystem of Swainston2016 - Reconstruction of human metabolic network (Recon 2.2) (BioModels MODEL1603150001), a genome-scale metabolic model of Homo sapiens: 57 reactions and 17 genes.

reaction | equation | compartment | EC | gene rule | PMID
RE1582 | H+ + Estrone cytosol + NADPH(4-) + dioxygen → H2O + 4-hydroxyestrone + NADP(3-) | lysosome | 1.14.13.67 | - | 1449532, 9380738
RE1582 | dioxygen + H+ + NADPH(4-) + Estrone cytosol → H2O + NADP(3-) + 4-hydroxyestrone | endoplasmic reticulum | 1.14.13.67 | (CYP39A1 and POR) or (CYP17A1 and POR) or (CYP1A1 and POR) or (CYP3A7 and POR) | 1449532, 9380738
RE3111 | NAD(1-) + androst-5-ene-3beta,17beta-diol + NADPH(4-) ⇌ 17beta-hydroxy-5alpha-androstan-3-one + NADH(2-) + NADP(3-) | endoplasmic reticulum | 1.1.1.145 | HSD3B1 or HSD3B2 | 10487690, 11134149
RE3218 | 17beta-hydroxy-5alpha-androstan-3-one + H+ + sulfate ⇌ H2O + 5alpha-Dihydrotestosterone sulfate | endoplasmic reticulum | 3.1.6.2 | STS | 11886493
RE1587 | H+ + Estrone cytosol + NADPH(4-) + dioxygen → H2O + NADP(3-) + 2-hydroxyestrone | lysosome | 1.14.13.67 | - | 1449532, 9380738
RE1587 | dioxygen + H+ + NADPH(4-) + Estrone cytosol → H2O + NADP(3-) + 2-hydroxyestrone | endoplasmic reticulum | 1.14.13.67 | (CYP39A1 and POR) or (CYP17A1 and POR) or (CYP1A1 and POR) or (CYP3A7 and POR) or (CYP7B1 and POR) | 1449532, 9380738
RE1630 | S-adenosyl-L-methionine + 2-hydroxyestrone ⇌ S-adenosyl-L-homocysteine + H+ + 2-methoxyestrone | endoplasmic reticulum | 2.1.1.6 | - | 11559542, 9380738
RE1632 | dioxygen + H+ + NADPH(4-) + 17beta-estradiol → H2O + NADP(3-) + 4-hydroxy-17beta-estradiol | endoplasmic reticulum | 1.14.13.67 | CYP3A4 | 1449532, 9380738
RE1635 | glutathionate(1-) + 17beta-estradiol-2,3-quinone ⇌ 2-hydroxy-17beta-estradiol-4-S-glutathione | mitochondrion | 2.5.1.18 | GSTK1 or GSTZ1 or MGST1 | 9705753
RE1635 | glutathionate(1-) + 17beta-estradiol-2,3-quinone ⇌ 2-hydroxy-17beta-estradiol-4-S-glutathione | endoplasmic reticulum | 2.5.1.18 | MGST1 or MGST2 or MGST3 | 9705753
RE1635 | 17beta-estradiol-2,3-quinone + glutathionate(1-) ⇌ 2-hydroxy-17beta-estradiol-4-S-glutathione | peroxisome | 2.5.1.18 | GSTK1 | 9705753
RE1699 | 2 H2O + 3 dioxygen + estrone-2,3-semiquinone → 4 H+ + 4 superoxide + estrone-2,3-quinone | cytoplasm | - | - | 9380738
RE1815 | glutathionate(1-) + estrone-2,3-quinone ⇌ 2-hydroxyestrone-1-S-glutathione | cytoplasm | 2.5.1.18 | - | 12119004, 9380738
RE2319 | glutathionate(1-) + estrone-2,3-quinone ⇌ 2-hydroxyestrone-4-S-glutathione | cytoplasm | 2.5.1.18 | - | 9380738
RE1700 | 2 H2O + 3 dioxygen + estrone-3,4-semiquinone → 4 H+ + 4 superoxide + estrone-3,4-quinone | cytoplasm | - | - | 9380738
RE1817 | glutathionate(1-) + estrone-3,4-quinone ⇌ 4-hydroxyestrone-2-S-glutathione | cytoplasm | 2.5.1.18 | - | 12119004, 9380738
RE1701 | 2 H2O + 3 dioxygen + 17beta-estradiol-2,3-semiquinone → 4 H+ + 4 superoxide + 17beta-estradiol-2,3-quinone | cytoplasm | - | - | 9380738
RE1635 | glutathionate(1-) + 17beta-estradiol-2,3-quinone ⇌ 2-hydroxy-17beta-estradiol-4-S-glutathione | cytoplasm | 2.5.1.18 | - | 9705753
RE2318 | glutathionate(1-) + 17beta-estradiol-2,3-quinone ⇌ 2-hydroxy-17beta-estradiol-1-S-glutathione | cytoplasm | 2.5.1.18 | - | 9380738
RE1702 | 2 H2O + 3 dioxygen + 17beta-estradiol-3,4-semiquinone → 4 H+ + 4 superoxide + 17beta-estradiol-3,4-quinone | cytoplasm | - | - | 9380738
RE1816 | glutathionate(1-) + 17beta-estradiol-3,4-quinone ⇌ 4-hydroxy-17beta-estradiol-2-S-glutathione | cytoplasm | 2.5.1.18 | - | 12119004, 9380738
RE1815 | glutathionate(1-) + estrone-2,3-quinone ⇌ 2-hydroxyestrone-1-S-glutathione | mitochondrion | 2.5.1.18 | GSTK1 or GSTZ1 or MGST1 | 12119004, 9380738
RE1815 | glutathionate(1-) + estrone-2,3-quinone ⇌ 2-hydroxyestrone-1-S-glutathione | endoplasmic reticulum | 2.5.1.18 | MGST1 or MGST2 or MGST3 | 12119004, 9380738
RE1815 | glutathionate(1-) + estrone-2,3-quinone ⇌ 2-hydroxyestrone-1-S-glutathione | peroxisome | 2.5.1.18 | GSTK1 | 12119004, 9380738
RE1816 | glutathionate(1-) + 17beta-estradiol-3,4-quinone ⇌ 4-hydroxy-17beta-estradiol-2-S-glutathione | mitochondrion | 2.5.1.18 | GSTK1 or GSTZ1 or MGST1 | 12119004, 9380738
RE1816 | glutathionate(1-) + 17beta-estradiol-3,4-quinone ⇌ 4-hydroxy-17beta-estradiol-2-S-glutathione | endoplasmic reticulum | 2.5.1.18 | MGST1 or MGST2 or MGST3 | 12119004, 9380738
RE1816 | glutathionate(1-) + 17beta-estradiol-3,4-quinone ⇌ 4-hydroxy-17beta-estradiol-2-S-glutathione | peroxisome | 2.5.1.18 | GSTK1 | 12119004, 9380738
RE1817 | glutathionate(1-) + estrone-3,4-quinone ⇌ 4-hydroxyestrone-2-S-glutathione | mitochondrion | 2.5.1.18 | GSTK1 or GSTZ1 or MGST1 | 12119004, 9380738
RE1817 | glutathionate(1-) + estrone-3,4-quinone ⇌ 4-hydroxyestrone-2-S-glutathione | endoplasmic reticulum | 2.5.1.18 | MGST1 or MGST2 or MGST3 | 12119004, 9380738
RE1817 | glutathionate(1-) + estrone-3,4-quinone ⇌ 4-hydroxyestrone-2-S-glutathione | peroxisome | 2.5.1.18 | GSTK1 | 12119004, 9380738
RE2235 | dioxygen + H+ + NADPH(4-) + Estrone cytosol → H2O + NADP(3-) + 16alpha-hydroxyestrone | endoplasmic reticulum | 1.14.14.1 | (CYP3A5 and POR) or (CYP3A4 and POR) | 10337002, 12038704
RE2318 | glutathionate(1-) + 17beta-estradiol-2,3-quinone ⇌ 2-hydroxy-17beta-estradiol-1-S-glutathione | mitochondrion | 2.5.1.18 | GSTK1 or GSTZ1 or MGST1 | 9380738
RE2318 | glutathionate(1-) + 17beta-estradiol-2,3-quinone ⇌ 2-hydroxy-17beta-estradiol-1-S-glutathione | endoplasmic reticulum | 2.5.1.18 | MGST1 or MGST2 or MGST3 | 9380738
RE2318 | 17beta-estradiol-2,3-quinone + glutathionate(1-) ⇌ 2-hydroxy-17beta-estradiol-1-S-glutathione | peroxisome | 2.5.1.18 | GSTK1 | 9380738
RE2319 | glutathionate(1-) + estrone-2,3-quinone ⇌ 2-hydroxyestrone-4-S-glutathione | mitochondrion | 2.5.1.18 | GSTK1 or GSTZ1 or MGST1 | 9380738
RE2319 | glutathionate(1-) + estrone-2,3-quinone ⇌ 2-hydroxyestrone-4-S-glutathione | endoplasmic reticulum | 2.5.1.18 | MGST1 or MGST2 or MGST3 | 9380738
RE2319 | glutathionate(1-) + estrone-2,3-quinone ⇌ 2-hydroxyestrone-4-S-glutathione | peroxisome | 2.5.1.18 | GSTK1 | 9380738
RE3013 | dioxygen + H+ + NADPH(4-) + 17beta-estradiol → H2O + NADP(3-) + 2-hydroxy-17beta-estradiol | endoplasmic reticulum | 1.14.14.1 | (CYP39A1 and POR) or (CYP17A1 and POR) or (CYP1A1 and POR) or (CYP2B6 and POR) or (CYP3A7 and POR) | 9380738
RE3111 | NAD(1-) + androst-5-ene-3beta,17beta-diol + NADPH(4-) ⇌ NADH(2-) + 17beta-hydroxy-5alpha-androstan-3-one + NADP(3-) | mitochondrion | 1.1.1.145 | HSD3B1 or HSD3B2 | 10487690, 11134149
RE3218 | H+ + sulfate + 17beta-hydroxy-5alpha-androstan-3-one ⇌ H2O + 5alpha-Dihydrotestosterone sulfate | lysosome | 3.1.6.2 | STS | 11886493
RE3220 | H+ + androsterone + sulfate ⇌ H2O + androsterone sulfate | cytoplasm | 3.1.6.2 | STS | 2969800
RE3220 | H+ + sulfate + androsterone ⇌ H2O + androsterone sulfate | lysosome | 3.1.6.2 | STS | 2969800
RE3220 | androsterone + H+ + sulfate ⇌ H2O + androsterone sulfate | endoplasmic reticulum | 3.1.6.2 | STS | 2969800
RE1582 | dioxygen + H+ + NADPH(4-) + Estrone cytosol → H2O + NADP(3-) + 4-hydroxyestrone | cytoplasm | 1.14.13.67 | - | 1449532, 9380738
RE1629 | S-adenosyl-L-methionine + 4-hydroxyestrone ⇌ H+ + S-adenosyl-L-homocysteine + 4-methoxyestrone | cytoplasm | 2.1.1.6 | - | 11559542, 9380738
RE1627 | S-adenosyl-L-methionine + 2-hydroxy-17beta-estradiol ⇌ H+ + S-adenosyl-L-homocysteine + 2-hydroxy-3-methoxy-17beta-estradiol | cytoplasm | 2.1.1.6 | - | 11559542, 9380738
RE1628 | S-adenosyl-L-methionine + 4-hydroxy-17beta-estradiol ⇌ H+ + S-adenosyl-L-homocysteine + 2-methoxy-17beta-estradiol | cytoplasm | 2.1.1.6 | - | 11559542, 9380738
RE2386 | S-adenosyl-L-methionine + 2-hydroxy-17beta-estradiol ⇌ H+ + S-adenosyl-L-homocysteine + 2-methoxy-17beta-estradiol | cytoplasm | 2.1.1.6 | - | 11559542
RE1630 | S-adenosyl-L-methionine + 2-hydroxyestrone ⇌ H+ + S-adenosyl-L-homocysteine + 2-methoxyestrone | cytoplasm | 2.1.1.6 | - | 11559542, 9380738
RE1631 | S-adenosyl-L-methionine + 2-hydroxyestrone ⇌ H+ + S-adenosyl-L-homocysteine + 2-hydroxy-3-methoxyestrone | cytoplasm | 2.1.1.6 | - | 11559542, 9380738
RE3108 | NADP(3-) + 5alpha-androstane-3alpha,17beta-diol ⇌ H+ + NADPH(4-) + 17beta-hydroxy-5alpha-androstan-3-one | cytoplasm | 1.1.1.50 | - | 10487690, 11134149
RE3111 | NAD(1-) + androst-5-ene-3beta,17beta-diol + NADPH(4-) ⇌ NADH(2-) + 17beta-hydroxy-5alpha-androstan-3-one + NADP(3-) | cytoplasm | 1.1.1.145 | - | 10487690, 11134149
RE3218 | H+ + 17beta-hydroxy-5alpha-androstan-3-one + sulfate ⇌ H2O + 5alpha-Dihydrotestosterone sulfate | cytoplasm | 3.1.6.2 | STS | 11886493
RE1587 | dioxygen + H+ + NADPH(4-) + Estrone cytosol → H2O + NADP(3-) + 2-hydroxyestrone | cytoplasm | 1.14.13.67 | - | 1449532, 9380738
RE1632 | dioxygen + H+ + NADPH(4-) + 17beta-estradiol → H2O + NADP(3-) + 4-hydroxy-17beta-estradiol | cytoplasm | 1.14.13.67 | - | 1449532, 9380738
RE2235 | dioxygen + H+ + NADPH(4-) + Estrone cytosol → H2O + NADP(3-) + 16alpha-hydroxyestrone | cytoplasm | 1.14.14.1 | - | 10337002, 12038704
RE3013 | dioxygen + H+ + NADPH(4-) + 17beta-estradiol → H2O + NADP(3-) + 2-hydroxy-17beta-estradiol | cytoplasm | 1.14.14.1 | - | 9380738

Genes: CYP39A1, POR, CYP17A1, CYP1A1, CYP3A7, CYP7B1, CYP3A4, GSTK1, GSTZ1, MGST1, MGST2, MGST3, CYP3A5, CYP2B6, HSD3B1, HSD3B2, STS

Subsystem: Androgen and estrogen synthesis and metabolism